Interplays between Hippo signaling and ROS production
The Crosstalk Between Hippo-YAP Pathway and Innate Immunity. Shuai Wang, et al. Front Immunol. 2020;11:323. PMC7056731, F5

Interplays between Hippo signaling and ROS production. Recognition of bacterial infections by TLR1/2/4 triggers activation of MST1/2. Then MST1/2 phosphorylates PKC-α and activates PKCα-LyGDI-Rac cascade to induce assembly of the TRAF6-ECSIT complex, which is required for recruitment of mitochondria to phagosomes and ample ROS production. MST1 is activated by TRAF2 in response to H2O2 stimulation via unknown mechanism. MST1/2 phosphorylates Keap1 and prevents Keap1-mediated Nrf2 degradation, resulting in the expression of antioxidant genes. High intracellular ROS increase YAP expression independent of the canonical Hippo pathway; however, its mechanism is still elusive. The functions of Hippo-YAP in ROS production are highlighted with red color.

Automatic matches of the figure's words to Homo sapiens gene names (unchecked): TLR1, TLR2, TLR4, MYD88, IRAK4, IRAK1, KEAP1, MST1, LATS1, LATS2, TRAF2
